Sptbn4 (MGI:MGI:1890574)
Organism: Mus musculus
Type: Gene Ontology causal activity model

Annotated activities:
- Sptbn4 has actin binding; occurs in heart [PMID 20877009]
- Sptbn4 acts causally upstream of or within central nervous system projection neuron axonogenesis [PMID 17197442]
- Sptbn4 acts causally upstream of or within negative regulation of heart rate [PMID 20877009]
- Sptbn4 acts causally upstream of or within fertilization [PMID 1634998]
- Sptbn4 acts causally upstream of or within positive regulation of multicellular organism growth [PMID 1634998]
- Sptbn4 acts causally upstream of or within clustering of voltage-gated sodium channels [PMID 17197442]
- Sptbn4 acts causally upstream of or within reproductive process [PMID 17197442]
- Sptbn4 acts causally upstream of or within cardiac conduction (occurs in heart) [PMID 20877009]
- Sptbn4 acts causally upstream of or within sensory perception of sound [PMID 15381686]
- Sptbn4 acts causally upstream of or within intracellular protein localization [PMID 20877009]
- Sptbn4 acts causally upstream of or within regulation of peptidyl-serine phosphorylation [PMID 20877009]
- Sptbn4 acts causally upstream of or within transmission of nerve impulse [PMID 15381686]
- Sptbn4 acts causally upstream of or within axonogenesis (occurs in spinal cord) [PMID 1634998]
- Sptbn4 acts causally upstream of or within adult walking behavior [PMID 1634998]
- Sptbn4 acts causally upstream of or within adult behavior [PMID 17197442]
- Sptbn4 acts causally upstream of or within regulation of sodium ion transport [PMID 20877009]
- Sptbn4 has protein binding; occurs in heart [PMID 20877009]
- Sptbn4 has protein binding; input Ank3; occurs in heart [PMID 20877009]
- Sptbn4 has spectrin binding; occurs in heart [PMID 20877009]
Other statements:
- Sptbn4 (located in axon (part of CNS neuron (sensu Vertebrata); part of cerebellum)) [PMID 15381686]
- Sptbn4 (located in axon hillock (part of cerebellum; part of CNS neuron (sensu Vertebrata))) [PMID 15381686]
- Sptbn4 (located in axon initial segment (part of Purkinje cell)) [PMID 20877009]
- Sptbn4 (located in axon initial segment) [PMID 26671463]
- Sptbn4 (located in cell body fiber) [PMID 18796539]
- Sptbn4 (located in intercalated disc) [PMID 26187182]
- Sptbn4 (located in neuronal cell body (part of Purkinje cell)) [PMID 20877009]
- Sptbn4 (located in paranode region of axon (part of sciatic nerve)) [PMID 20188654]